# papaverine
Type: natural product, approved drug

Targets:
- phosphodiesterase 10A [PDE10A] (inhibitor, inhibition; pIC50 7.7; human; PMID 21705115)
- phosphodiesterase 10A [PDE10A] (inhibitor, inhibition; pIC50 7.8; human; PMID 21087867)
- phosphodiesterase 3A [PDE3A] (inhibitor, inhibition; pIC50 6.0; human; PMID 21705115)
- phosphodiesterase 3B [PDE3B] (inhibitor, inhibition; pIC50 6.0; human; PMID 21705115)